Thiamine diphosphate biosynthesis in Campylobacter jejuni (strain RM1221)

Class: Cofactor biosynthesis

Member: Phosphomethylpyrimidine synthase, gene thiC (CJE0503), UniProt Q5HW14, EC 4.1.99.17
  5-amino-1-(5-phospho-beta-D-ribosyl)imidazole + S-adenosyl-L-methionine = 4-amino-2-methyl-5-(phosphooxymethyl)pyrimidine + CO + 5'-deoxyadenosine + formate + L-methionine + 3 H(+) [RHEA:24840]
  Cofactors: [4Fe-4S] cluster
  Function: Catalyzes the synthesis of the hydroxymethylpyrimidine phosphate (HMP-P) moiety of thiamine from aminoimidazole ribotide (AIR) in a radical S-adenosyl-L-methionine (SAM)-dependent reaction.
  Evidence for the pathway: by sequence model
Member: Thiazole synthase, gene thiG (CJE1189), UniProt Q5HU56, EC 2.8.1.10
  [ThiS sulfur-carrier protein]-C-terminal-Gly-aminoethanethioate + 2-iminoacetate + 1-deoxy-D-xylulose 5-phosphate = [ThiS sulfur-carrier protein]-C-terminal Gly-Gly + 2-[(2R,5Z)-2-carboxy-4-methylthiazol-5(2H)-ylidene]ethyl phosphate + 2 H2O + H(+) [RHEA:26297]
  Location: Cytoplasm
  Function: Catalyzes the rearrangement of 1-deoxy-D-xylulose 5-phosphate (DXP) to produce the thiazole phosphate moiety of thiamine. Sulfur is provided by the thiocarboxylate moiety of the carrier protein ThiS. In vitro, sulfur can be provided by H(2)S.
  Evidence for the pathway: by sequence model

Sub-pathway: thiamine phosphate from 4-amino-2-methyl-5-diphosphomethylpyrimidine and 4-methyl-5-(2-phosphoethyl)-thiazole
Step 1 of 1: Thiamine-phosphate synthase, gene thiE (CJE1224), UniProt Q5HU23, EC 2.5.1.3
  2-[(2R,5Z)-2-carboxy-4-methylthiazol-5(2H)-ylidene]ethyl phosphate + 4-amino-2-methyl-5-(diphosphooxymethyl)pyrimidine + 2 H(+) = thiamine phosphate + CO2 + diphosphate [RHEA:47844]
  2-(2-carboxy-4-methylthiazol-5-yl)ethyl phosphate + 4-amino-2-methyl-5-(diphosphooxymethyl)pyrimidine + 2 H(+) = thiamine phosphate + CO2 + diphosphate [RHEA:47848]
  4-methyl-5-(2-phosphooxyethyl)-thiazole + 4-amino-2-methyl-5-(diphosphooxymethyl)pyrimidine + H(+) = thiamine phosphate + diphosphate [RHEA:22328]
  Cofactors: Mg(2+)
  Evidence for the pathway: by sequence model
